CYGB
Organism: Homo sapiens

Complexes listed under this subunit:
CYGB x2 [PDB; PDB:4b3w, PDB:1ut0, PDB:1ury, PDB:1ux9, PDB:1umo, PDB:1urv, PDB:2dc3]